MNXR207077: reaction in the MetaNetX namespace

Reaction: Valyl-Tryptophanyl-Phenylalanine + 2 H2O = L-valine + L-tryptophan + L-phenylalanine
Mass and charge balanced.
Compounds:
- Valyl-Tryptophanyl-Phenylalanine (MNXM1560799; vmhM:valtrpphe), C25H30N4O4, charge 0, SMILES CC(C)C(N)C(O)=NC(CC1=CNC2=CC=CC=C12)C(O)=NC(CC1=CC=CC=C1)C(=O)O
- H2O (WATER; mnx:WATER), H2O, charge 0, SMILES [H]O[H]
- L-valine (MNXM199; chebi:57762), C5H11NO2, charge 0, SMILES CC(C)[C@H]([NH3+])C(=O)[O-]
- L-tryptophan (MNXM741553; chebi:57912), C11H12N2O2, charge 0, SMILES [NH3+][C@@H](CC1=CNC2=C1C=CC=C2)C(=O)[O-]
- L-phenylalanine (MNXM741664; chebi:58095), C9H11NO2, charge 0, SMILES [NH3+][C@@H](CC1=CC=CC=C1)C(=O)[O-]

The same reaction in each source database:
- VMH VALTRPPHEr: 2 Water + Valyl-Tryptophanyl-Phenylalanine => L-tryptophan + L-phenylalanine + L-valine
